EC 3.1.1.8: cholinesterase (BRENDA) (part 2 of 26)
Reaction: an acylcholine + H2O = choline + a carboxylate

Protein (continued):
- further papers [Jung 2010, Musilek 2010, Dillon 2010, Hofmann 2009, Menichini 2009, Orhan 2009, Suganthy 2010, Elsinghorst 2009, Frasco 2008, Shenouda 2009, Umar 2010, Chuiko 2011, Frasco 2010, Takahashi 2010, Schulze 2010, Yu 2010, Korabecny 2010, Huang 2010, Chen 2011, Yang 2010, Moralev 2010, Darvesh 2010, Rozengart 2010, Wolkmer 2010, Basova 2010]
- further papers [Fernandez-Gomez 2010, Xue 2011, Dingova 2014, Perez 2013, Masson 2012, Yoon 2013, Trovaslet 2013, Stojan 2013, Correa-Basurto 2014, Wamser 2013, Vinsova 2014, Torres 2012, Hagstrom 2017, Hagstrom 2018, Corbin 2018, Yang 2017, Mennillo 2017, Albendin 2017, Macdonald 2017, Terali 2018]
- Brasilian population, gene BCHE; Homo sapiens [Mikami 2008]
- English sole flatfish; Parophrys vetulus [Rodriguez-Fuentes 2008]
- IFO 3918; Pseudomonas aeruginosa [Nagasawa 1976]
- K variant of gene BCHE; Homo sapiens [Tasker 2008]
- Landrace pigs; Sus scrofa [Chemnitius 1992]
- White Landrace pig and Goettingen minipig; Sus scrofa [Worek 2008]
- a freshwater snail; Potamopyrgus antipodarum, Valvata piscinalis [Gagnaire 2008]
- air-breathing snakehead fish; Channa striata [Van Cong 2006]
- brain and erythrocytes; no activity in Bos taurus [Rozengart 2008]
- commander squid; Berryteuthis magister [Rozengart 2007]
- commercial preparation; Equus caballus [Lin 2005]
- different populations from autumn and winter; Todarodes pacificus [Rozengart 2017]
- different populations from the Central Kuril Islands region, the Olyutor-Navarin region (Bering Sea), and the Prybylovo-Alaska region (Bering Sea); Berryteuthis magister [Rozengart 2017]
- eggplant, Black Beauty; Solanum melongena [Fluck 1975]
- electric organ; no activity in Electrophorus electricus, no activity in Torpedo marmorata [Rozengart 2008]
- exogenously administered in Mus musculus; Homo sapiens [Saxena 2005]
- female albino mouse; Mus musculus [Medina 1993]
- female and male Hornyhead turbot; Pleuronichthys verticalis [Rodriguez-Fuentes 2008]
- from Yucatan Peninsula, Mexico; Gambusia yucatana [Rodriguez-Fuentes 2016]
- healthy persons and hemodialysis patients; Homo sapiens [Stojanov 2009]
- hen; Gallus gallus [Saeed 1980]
- inducible enzyme; Pseudomonas aeruginosa, Pseudomonas aeruginosa Kitasato / ATCC 25102 [Garber 1980]
- induction by growth on choline, acetylcholine or betaine as sole carbon source; Pseudomonas aeruginosa [Domenech 1991]
- isoform serum pseudocholinesterase; Homo sapiens [Bailey 2005]
- isozyme E1 and E2; Eisenia fetida [Aamodt 2007]
- lizard; Gallotia galloti [Sanchez-Hernandez 2002]
- male and female; Felis catus [Ecobichon 1974]
- marbled sole; Pseudopleuronectes yokohamae [Jung 2007]
- mung bean; Vigna radiata var. radiata [Riov 1973]
- mussel; Mytilus edulis [Brown 2003]
- native enzyme and recombinant enzyme expressed in milk of transgenic goat; Homo sapiens [Cerasoli 2005]
- recombinant enzyme; Mus musculus [Kovarik 2006]
- rhesus macaque, butyrylcholine esterase is the prevalent cholinesterase form in the circulation of adult macaques; Macaca mulatta [Cohen 2004]
- silver European eel; Anguilla anguilla [Valbonesi 2011]
- wild-type mice and mdx-mice with adult mdx-muscles malformed with distorted neuromuscular junctions and impaired regulation of acetylcholine receptors; Mus musculus [Anglister 2008]
- BCHE (P06276); Homo sapiens [Nicolet 2003, Sun 2002, Nachon 2005, Gao 2005, Ngamelue 2007, Grigoryan 2008a, Grigoryan 2008b, Carolan 2008, Kolarich 2008, Katalinic 2010, Nachon 2011, Kovarik 2010, Wong 2010, Nachon 2013, Meirer 2016, Saxena 2018, Bhakta 2016, Alkanaimsh 2019, Pope 2015, Kim 2018, Altaf 2018, Larik 2018, Lockridge 2018, Lee 2018, Zorbaz 2018]
- BCHE (P06276); further papers [Kosak 2018, Xiao 2017, Elsebai 2018, Petrov 2018]
- BCHE (P32749); Bos taurus [Dafferner 2017]
- BCHE (P32749) (Aberdeen Angus beef cattle and crossbred steers, meat steers); Bos taurus [Ferre 2018]
- BCHE (P32750); Canis lupus familiaris [Xiao 2017]
- BCHE (P32752); Sus scrofa [Saxena 2018]
- BCHE (P81908); Equus caballus [Ali 2018, Fogle 2016, Sultana 2017, Wieckowska 2015, Liu 2017, Mohammed 2017, Nakayama 2017, Begum 2018, Ali 2017]
- Bche (Q9JKC1); Rattus norvegicus [Kosak 2018]
- BCHE (Q9N1N9); Equus caballus [Wierdl 2000]

References:
[Ecobichon 1974] Ecobichon, D.J. Characterization of the esterases of feline serum (1974), Can. J. Biochem., 52, 1073-1078.
[Riov 1973] Riov, J.; Jaffe, M.J. Cholinesterases from plant tissues (1973), Plant Physiol., 51, 520-528.
[Fluck 1975] Fluck, R.A.; Jaffe, M.J. Cholinesterase from plant tissues. VI. Preliminary characterization of the enzyme from Solanum melongena L. and Zea mays L. (1975), Biochim. Biophys. Acta, 410, 130-134.
[Nagasawa 1976] Nagasawa, T.; Sugisaki, H.; Tani, Y.; Ogata, K. Purification and characterization of butyrylcholine-hydrolyzing enzyme from Pseudomonas polycolor (1976), Biochim. Biophys. Acta, 429, 817-827.
[Saeed 1980] Saeed, A.; De Boeck, St.; Debruyne, I.; Wouters, J.; Stockx, J. Hen's egg yolk cholinesterase (1980), Biochim. Biophys. Acta, 614, 389-399.
[Chemnitius 1992] Chemnitius, J.M.; Chemnitius, G.C.; Haselmeyer, K.H.; Kreuzer, H.; Zech, R. Cholinesterases of heart muscle (1992), Biochem. Pharmacol., 43, 823-829.
[Medina 1993] Medina, J.L.; Reinicke, K.; Simpfendrfer, R.; Roa, A.; Oliveros, H.; Bardisa, L.; Rudolph, I. Characterization and distributation of cholinesterase activity in mouse uterine horns: changes in estrous cycle (1993), Comp. Biochem. Physiol. C, 106, 473-478.
[Cohen 2004] Cohen, O.; Kronman, C.; Velan, B.; Shafferman, A. Amino acid domains control the circulatory residence time of primate acetylcholinesterases in rhesus macaques (Macaca mulatta) (2004), Biochem. J., 378, 117-128.
[Wierdl 2000] Wierdl, M.; Morton, C.L.; Danks, M.K.; Potter, P.M. Isolation and characterization of a cDNA encoding a horse liver butyrylcholinesterase: evidence for CPT-11 drug activation (2000), Biochem. Pharmacol., 59, 773-781.
[Sanchez-Hernandez 2002] Sanchez-Hernandez, J.C.; Sanchez, B.M. Lizard cholinesterases as biomarkers of pesticide exposure: Enzymological characterization (2002), Environ. Toxicol. Chem., 21, 2319-2325.
[Nicolet 2003] Nicolet, Y.; Lockridge, O.; Masson, P.; Fontecilla-Camps, J.C.; Nachon, F. Crystal structure of human butyrylcholinesterase and of its complexes with substrate and products (2003), J. Biol. Chem., 278, 41141-41147.
[Brown 2003] Brown, M.; Davies, I.M.; Moffat, C.F.; Redshaw, J.; Craft, J.A. Characterization of choline esterases and their tissue and subcellular distribution in mussel (Mytilus edulis) (2003), Mar. Environ. Res., 57, 155-169.
[Sun 2002] Sun, H.; Pang, Y.P.; Lockridge, O.; Brimijoin, S. Re-engineering butyrylcholinesterase as a cocaine hydrolase (2002), Mol. Pharmacol., 62, 220-224.
[Bailey 2005] Bailey, D.N.; Briggs, J.R. Studies of the inhibition of serum pseudocholinesterase activity in vitro by commonly used drugs (2005), Am. J. Clin. Pathol., 124, 226-228.
[Kovarik 2006] Kovarik, Z.; Ciban, N.; Radic, Z.; Simeon-Rudolf, V.; Taylor, P. Active site mutant acetylcholinesterase interactions with 2-PAM, HI-6, and DDVP (2006), Biochem. Biophys. Res. Commun., 342, 973-978.
[Nachon 2005] Nachon, F.; Asojo, O.A.; Borgstahl, G.E.; Masson, P.; Lockridge, O. Role of water in aging of human butyrylcholinesterase inhibited by echothiophate: the crystal structure suggests two alternative mechanisms of aging (2005), Biochemistry, 44, 1154-1162.
[Saxena 2005] Saxena, A.; Sun, W.; Luo, C.; Doctor, B.P. Human serum butyrylcholinesterase: In vitro and in vivo stability, pharmacokinetics, and safety in mice (2005), Chem. Biol. Interact., 157-158, 199-203.
[Cerasoli 2005] Cerasoli, D.M.; Griffiths, E.M.; Doctor, B.P.; Saxena, A.; Fedorko, J.M.; Greig, N.H.; Yu, Q.S.; Huang, Y.; Wilgus, H.; Karatzas, C.N.; Koplovitz, I.; Lenz, D.E. In vitro and in vivo characterization of recombinant human butyrylcholinesterase (Protexia) as a potential nerve agent bioscavenger (2005), Chem. Biol. Interact., 157-158, 363-365.
[Lin 2005] Lin, G.; Lee, Y.R.; Liu, Y.C.; Wu, Y.G. Ortho effects for inhibition mechanisms of butyrylcholinesterase by o-substituted phenyl N-butyl carbamates and comparison with acetylcholinesterase, cholesterol esterase, and lipase (2005), Chem. Res. Toxicol., 18, 1124-1131.
[Domenech 1991] Domenech, C.E.; Garrido, M.N.; Lisa, T.A. Pseudomonas aeruginosa cholinesterase and phosphorylcholine phosphatase: two enzymes contributing to corneal infection (1991), FEMS Microbiol. Lett., 66, 131-135.
[Garber 1980] Garber, N.; Nachshon, I. Localization of cholinesterase in Pseudomonas aeruginosa strain K (1980), J. Gen. Microbiol., 117, 279-283.
[Gao 2005] Gao, D.; Zhan, C.G. Modeling effects of oxyanion hole on the ester hydrolysis catalyzed by human cholinesterases (2005), J. Phys. Chem. B, 109, 23070-23076.
[Ngamelue 2007] Ngamelue, M.N.; Homma, K.; Lockridge, O.; Asojo, O.A. Crystallization and X-ray structure of full-length recombinant human butyrylcholinesterase (2007), Acta Crystallogr. Sect. F, 63, 723-727.
[Gagnaire 2008] Gagnaire, B.; Geffard, O.; Xuereb, B.; Margoum, C.; Garric, J. Cholinesterase activities as potential biomarkers: Characterization in two freshwater snails, Potamopyrgus antipodarum (Mollusca, Hydrobiidae, Smith 1889) and Valvata piscinalis (Mollusca, Valvatidae, Mueller 1774) (2008), Chemosphere, 71, 553-560.
[Van Cong 2006] Van Cong, N.; Phuong, N.T.; Bayley, M. Sensitivity of brain cholinesterase activity to diazinon (BASUDIN 50EC) and fenobucarb (BASSA 50EC) insecticides in the air-breathing fish Channa striata (Bloch, 1793) (2006), Environ. Toxicol. Chem., 25, 1418-1425.
[Aamodt 2007] Aamodt, S.; Konestabo, H.S.; Sverdrup, L.E.; Gudbrandsen, M.; Reinecke, S.A.; Reinecke, A.J.; Stenersen, J. Recovery of cholinesterase activity in the earthworm Eisenia fetida Savigny following exposure to chlorpyrifos (2007), Environ. Toxicol. Chem., 26, 1963-1967.
[Rozengart 2007] Rozengart, E.V.; Basova, N.E.; Suvorov, A.A. How thionphosphonates inhibit activity of different cholinesterases (2007), J. Evol. Biochem. Physiol., 43, 164-173.
[Jung 2007] Jung, J.H.; Addison, R.F.; Shim, W.J. Characterization of cholinesterases in marbled sole, Limanda yokohamae, and their inhibition in vitro by the fungicide iprobenfos (2007), Mar. Environ. Res., 63, 471-478.
[Grigoryan 2008a] Grigoryan, H.; Halebyan, G.; Lefebvre, B.; Brasme, B.; Masson, P. Mechanism of hydrolysis of dicholine esters with long polymethylene chain by human butyrylcholinesterase (2008), Biochim. Biophys. Acta, 1784, 1818-1824.
[Anglister 2008] Anglister, L.; Etlin, A.; Finkel, E.; Durrant, A.R.; Lev-Tov, A. Cholinesterases in development and disease (2008), Chem. Biol. Interact., 175, 92-100.
[Grigoryan 2008b] Grigoryan, H.A.; Hambardzumyan, A.A.; Mkrtchyan, M.V.; Topuzyan, V.O.; Halebyan, G.P.; Asatryan, R.S. alpha,beta -Dehydrophenylalanine choline esters, a new class of reversible inhibitors of human acetylcholinesterase and butyrylcholinesterase (2008), Chem. -Biol. Interact., 171, 108-116.
[Stojanov 2009] Stojanov, M.D.; Jovicic, D.M.; Djuric, S.P.; Konjevic, M.M.; Todorovic, Z.M.; Prostran, M.S. Butyrylcholinesterase activity and mortality risk in hemodialysis patients: comparison to hsCRP and albumin (2009), Clin. Biochem., 42, 22-26.
[Rodriguez-Fuentes 2008] Rodriguez-Fuentes, G.; Armstrong, J.; Schlenk, D. Characterization of muscle cholinesterases from two demersal flatfish collected near a municipal wastewater outfall in Southern California (2008), Ecotoxicol. Environ. Saf., 69, 466-471.
[Rozengart 2008] Rozengart, E.V.; Basova, N.E. Thiosubstrates of cholinesterases of different origin (2008), J. Evol. Biochem. Physiol., 44, 12-23.
[Carolan 2008] Carolan, C.G.; Dillon, G.P.; Gaynor, J.M.; Reidy, S.; Ryder, S.A.; Khan, D.; Marquez, J.F.; Gilmer, J.F. Isosorbide-2-carbamate esters: potent and selective butyrylcholinesterase inhibitors (2008), J. Med. Chem., 51, 6400-6409.
[Tasker 2008] Tasker, A.; Ballard, C.G.; Joachim, C.; Warden, D.R.; Okello, E.J.; Perry, R.H.; Khan, N.; Smith, A.D.; Lehmann, D.J.; Perry, E.K. Butyrylcholinesterase K variant associated with higher enzyme activity in the temporal cortex of elderly patients (2008), Neurosci. Lett., 442, 297-299.
[Mikami 2008] Mikami, L.R.; Wieseler, S.; Souza, R.L.; Schopfer, L.M.; Nachon, F.; Lockridge, O.; Chautard-Freire-Maia, E.A. Five new naturally occurring mutations of the BCHE gene and frequencies of 12 butyrylcholinesterase alleles in a Brazilian population (2008), Pharmacogenet. Genomics, 18, 213-218.
[Kolarich 2008] Kolarich, D.; Weber, A.; Pabst, M.; Stadlmann, J.; Teschner, W.; Ehrlich, H.; Schwarz, H.P.; Altmann, F. Glycoproteomic characterization of butyrylcholinesterase from human plasma (2008), Proteomics, 8, 254-263.
[Worek 2008] Worek, F.; Aurbek, N.; Wetherell, J.; Pearce, P.; Mann, T.; Thiermann, H. Inhibition, reactivation and aging kinetics of highly toxic organophosphorus compounds: Pig versus minipig acetylcholinesterase (2008), Toxicology, 244, 35-41.
[Jung 2010] Jung, H.A.; Jung, Y.J.; Hyun, S.K.; Min, B.S.; Kim, D.W.; Jung, J.H.; Choi, J.S. Selective cholinesterase inhibitory activities of a new monoterpene diglycoside and other constituents from Nelumbo nucifera stamens (2010), Biol. Pharm. Bull., 33, 267-272.
[Musilek 2010] Musilek, K.; Komloova, M.; Zavadova, V.; Holas, O.; Hrabinova, M.; Pohanka, M.; Dohnal, V.; Nachon, F.; Dolezal, M.; Kuca, K.; Jung, Y.S. Preparation and in vitro screening of symmetrical bispyridinium cholinesterase inhibitors bearing different connecting linkage-initial study for Myasthenia gravis implications (2010), Bioorg. Med. Chem. Lett., 20, 1763-1766.
[Dillon 2010] Dillon, G.P.; Gaynor, J.M.; Khan, D.; Carolan, C.G.; Ryder, S.A.; Marquez, J.F.; Reidy, S.; Gilmer, J.F. Isosorbide-based cholinesterase inhibitors; replacement of 5-ester groups leading to increased stability (2010), Bioorg. Med. Chem., 18, 1045-1053.
[Hofmann 2009] Hofmann, J.; Keifer, M.; Furlong, C.; De Roos, A.; Farin, F.; Fenske, R.; van Belle, G.; Checkoway, H. Serum cholinesterase inhibition in relation to paraoxonase-1 (PON1) status among organophosphate-Exposed agricultural pesticide handlers (2009), Environ. Health Perspect., 117, 1402-1408.
[Katalinic 2010] Katalinic, M.; Rusak, G.; Domacinovic Barovic, J.; Sinko, G.; Jelic, D.; Antolovic, R.; Kovarik, Z. Structural aspects of flavonoids as inhibitors of human butyrylcholinesterase (2010), Eur. J. Med. Chem., 45, 186-192.
[Menichini 2009] Menichini, F.; Tundis, R.; Loizzo, M.; Bonesi, M.; Marrelli, M.; Statti, G.; Menichini, F.; Conforti, F. Acetylcholinesterase and butyrylcholinesterase inhibition of ethanolic extract and monoterpenes from Pimpinella anisoides V Brig. (Apiaceae) (2009), Fitoterapia, 80, 297-300.
[Orhan 2009] Orhan, I.; Senol, F.; Kartal, M.; Dvorska, M.; Zemlicka, M.; Smejkal, K.; Mokry, P. Cholinesterase inhibitory effects of the extracts and compounds of Maclura pomifera (Rafin.) Schneider (2009), Food Chem. Toxicol., 47, 1747-1751.
[Suganthy 2010] Suganthy, N.; Karutha Pandian, S.; Pandima Devi, K. Neuroprotective effect of seaweeds inhabiting South Indian coastal area (Hare Island, Gulf of Mannar Marine Biosphere Reserve): Cholinesterase inhibitory effect of Hypnea valentiae and Ulva reticulata (2010), Neurosci. Lett., 468, 216-219.
[Elsinghorst 2009] Elsinghorst, P.W.; Haertig, W.; Goldhammer, S.; Grosche, J.; Guetschow, M. A gorge-spanning, high-affinity cholinesterase inhibitor to explore beta-amyloid plaques (2009), Org. Biomol. Chem., 7, 3940-3946.
[Frasco 2008] Frasco, M.; Fournier, D.; Carvalho, F.; Guilhermino, L. Does mercury interact with the inhibitory effect of dichlorvos on Palaemon serratus (Crustacea: Decapoda) cholinesterase? (2008), Sci. Total Environ., 404, 88-93.
[Shenouda 2009] Shenouda, J.; Green, P.; Sultatos, L. An evaluation of the inhibition of human butyrylcholinesterase and acetylcholinesterase by the organophosphate chlorpyrifos oxon (2009), Toxicol. Appl. Pharmacol., 241, 135-142.
[Umar 2010] Umar, R.; Hassan, S.; Ndukwe, O. Butyrylcholinesterase activity in Nigerian type 2 diabetics with and without metabolic syndrome (2010), Afr. J. Biotechnol., 9, 4110-4113.
[Nachon 2011] Nachon, F.; Carletti, E.; Wandhammer, M.; Nicolet, Y.; Schopfer, L.; Masson, P.; Lockridge, O. X-ray crystallographic snapshots of reaction intermediates in the G117H mutant of human butyrylcholinesterase, a nerve agent target engineered into a catalytic bioscavenger (2011), Biochem. J., 434, 73-82.
[Chuiko 2011] Chuiko, G.; Lapkina, L.; Podgornaya, V. Substrate-inhibitory analysis of the cholinesterase in the freshwater oligochaete Lumbriculus variegatus (O.F. Mueller, 1773; Lumbriculidae, Oligochaeta) (2011), Biochem. Syst. Ecol., 39, 169-174.
[Frasco 2010] Frasco, M.F.; Erzen, I.; Stojan, J.; Guilhermino, L. Localization and properties of cholinesterases in the common prawn (Palaemon serratus): A kinetic-histochemical study (2010), Biol. Bull., 218, 1-5.
[Takahashi 2010] Takahashi, J.; Hijikuro, I.; Kihara, T.; Murugesh, M.; Fuse, S.; Tsumura, Y.; Akaike, A.; Niidome, T.; Takahashi, T.; Sugimoto, H. Design, synthesis and evaluation of carbamate-modified (-)-N1-phenethylnorphysostigmine derivatives as selective butyrylcholinesterase inhibitors (2010), Bioorg. Med. Chem. Lett., 20, 1721-1723.
[Schulze 2010] Schulze, M.; Siol, O.; Decker, M.; Lehmann, J. Bivalent 5,8,9,13b-tetrahydro-6H-isoquino[1,2-a]isoquinolines and -isoquinolinium salts: Novel heterocyclic templates for butyrylcholinesterase inhibitors (2010), Bioorg. Med. Chem. Lett., 20, 2946-2949.
[Yu 2010] Yu, L.; Cao, R.; Yi, W.; Yan, Q.; Chen, Z.; Ma, L.; Peng, W.; Song, H. Synthesis of 4-[(diethylamino)methyl]-phenol derivatives as novel cholinesterase inhibitors with selectivity towards butyrylcholinesterase (2010), Bioorg. Med. Chem. Lett., 20, 3254-3258.
[Korabecny 2010] Korabecny, J.; Musilek, K.; Holas, O.; Binder, J.; Zemek, F.; Marek, J.; Pohanka, M.; Opletalova, V.; Dohnal, V.; Kuca, K. Synthesis and in vitro evaluation of N-alkyl-7-methoxytacrine hydrochlorides as potential cholinesterase inhibitors in Alzheimer disease (2010), Bioorg. Med. Chem. Lett., 20, 6093-6095.
[Huang 2010] Huang, L.; Luo, Z.; He, F.; Lu, J.; Li, X. Synthesis and biological evaluation of a new series of berberine derivatives as dual inhibitors of acetylcholinesterase and butyrylcholinesterase (2010), Bioorg. Med. Chem., 18, 4475-4484.
[Chen 2011] Chen, X.; Tikhonova, I.G.; Decker, M. Probing the mid-gorge of cholinesterases with spacer-modified bivalent quinazolinimines leads to highly potent and selective butyrylcholinesterase inhibitors (2011), Bioorg. Med. Chem., 19, 1222-1235.
[Yang 2010] Yang, W.; Xue, L.; Fang, L.; Chen, X.; Zhan, C. Characterization of a high-activity mutant of human butyrylcholinesterase against (-)-cocaine (2010), Chem. Biol. Interact., 187, 148-152.
[Moralev 2010] Moralev, S.N.; Tikhonov, D.B. Investigation of structure-activity relationships in organophosphates-cholinesterase interaction using docking analysis (2010), Chem. Biol. Interact., 187, 153-156.
[Kovarik 2010] Kovarik, Z.; Katalinic, M.; Sinko, G.; Binder, J.; Holas, O.; Jung, Y.; Musilova, L.; Jun, D.; Kuca, K. Pseudo-catalytic scavenging: Searching for a suitable reactivator of phosphorylated butyrylcholinesterase (2010), Chem. Biol. Interact., 187, 167-171.
[Wong 2010] Wong, K.K.; Ngo, J.C.; Liu, S.; Lin, H.Q.; Hu, C.; Shaw, P.C.; Wan, D.C. Interaction study of two diterpenes, cryptotanshinone and dihydrotanshinone, to human acetylcholinesterase and butyrylcholinesterase by molecular docking and kinetic analysis (2010), Chem. Biol. Interact., 187, 335-339.
[Valbonesi 2011] Valbonesi, P.; Brunelli, F.; Mattioli, M.; Rossi, T.; Fabbri, E. Cholinesterase activities and sensitivity to pesticides in different tissues of silver European eel, Anguilla anguilla (2011), Comp. Biochem. Physiol. C, 154, 353-359.
[Darvesh 2010] Darvesh, S.; Reid, G.; Martin, E. Biochemical and histochemical comparison of cholinesterases in normal and Alzheimer brain tissues (2010), Curr. Alzheimer Res., 7, 386-400.
[Rozengart 2010] Rozengart, E.; Basova, N. Activatory effect of substrates on the cholinesterase catalysis (2010), Dokl. Biochem. Biophys., 430, 7-10.
[Wolkmer 2010] Wolkmer, P.; Lopes, S.T.; Franciscato, C.; da Silva, A.S.; Traesel, C.K.; Siqueira, L.C.; Pereira, M.E.; Monteiro, S.G.; Mazzanti, C.M. Trypanosoma evansi: cholinesterase activity in acutely infected Wistar rats (2010), Exp. Parasitol., 125, 251-255.
[Basova 2010] Basova, N.; Rozengart, E. How various substrates activate the process of enzymatic hydrolysis by different cholinesterases (2010), J. Evol. Biochem. Physiol., 46, 580-584.
[Fernandez-Gomez 2010] Fernandez-Gomez, F.; Munoz-Delgado, E.; Montenegro, M.; Campoy, F.; Vidal, C.; Jordan, J. Cholinesterase activity in brain of senescence-accelerated-resistant mouse SAMR1 and its variation in brain of senescence-accelerated-prone mouse SAMP8 (2010), J. Neurosci. Res., 88, 155-166.
[Xue 2011] Xue, L.; Ko, M.; Tong, M.; Yang, W.; Hou, S.; Fang, L.; Liu, J.; Zheng, F.; Woods, J.; Tai, H.; Zhan, C. Design, preparation, and characterization of high-activity mutants of human butyrylcholinesterase specific for detoxification of cocaine (2011), Mol. Pharmacol., 79, 290-297.
[Dingova 2014] Dingova, D.; Leroy, J.; Check, A.; Garaj, V.; Krejci, E.; Hrabovska, A. Optimal detection of cholinesterase activity in biological samples: Modifications to the standard Ellmans assay (2014), Anal. Biochem., 462, 67-75.
[Perez 2013] Perez, J.; Monteiro, M.S.; Quintaneiro, C.; Soares, A.M.; Loureiro, S. Characterization of cholinesterases in Chironomus riparius and the effects of three herbicides on chlorpyrifos toxicity (2013), Aquat. Toxicol., 144-145, 296-302.
[Nachon 2013] Nachon, F.; Carletti, E.; Ronco, C.; Trovaslet, M.; Nicolet, Y.; Jean, L.; Renard, P.Y. Crystal structures of human cholinesterases in complex with huprine W and tacrine: elements of specificity for anti-Alzheimers drugs targeting acetyl- and butyryl-cholinesterase (2013), Biochem. J., 453, 393-399.
[Masson 2012] Masson, P. Time-dependent kinetic complexities in cholinesterase-catalyzed reactions (2012), Biochemistry, 77, 1147-1161.
[Yoon 2013] Yoon, Y.K.; Ali, M.A.; Wei, A.C.; Choon, T.S.; Khaw, K.Y.; Murugaiyah, V.; Osman, H.; Masand, V.H. Synthesis, characterization, and molecular docking analysis of novel benzimidazole derivatives as cholinesterase inhibitors (2013), Bioorg. Chem., 49, 33-39.
[Trovaslet 2013] Trovaslet, M.; Trapp, M.; Weik, M.; Nachon, F.; Masson, P.; Tehei, M.; Peters, J. Relation between dynamics, activity and thermal stability within the cholinesterase family (2013), Chem. Biol. Interact., 203, 14-18.
[Stojan 2013] Stojan, J. The significance of low substrate concentration measurements for mechanistic interpretation in cholinesterases (2013), Chem. Biol. Interact., 203, 44-50.
[Correa-Basurto 2014] Correa-Basurto, J.; Bello, M.; Rosales-Hernandez, M.C.; Hernandez-Rodriguez, M.; Nicolas-Vazquez, I.; Rojo-Dominguez, A.; Trujillo-Ferrara, J.G.; Miranda, R.; Flores-Sandoval, C.A. QSAR, docking, dynamic simulation and quantum mechanics studies to explore the recognition properties of cholinesterase binding sites (2014), Chem. Biol. Interact., 209, 1-13.
[Wamser 2013] Wamser, M.N.; Leite, E.F.; Ferreira, V.V.; Delwing-de Lima, D.; da Cruz, J.G.; Wyse, A.T.; Delwing-Dal Magro, D. Effect of hypoxanthine, antioxidants and allopurinol on cholinesterase activities in rats (2013), J. Neural Transm., 120, 1359-1367.
[Vinsova 2014] Vinsova, J.; Kratky, M.; Komloova, M.; Dadapeer, E.; Stepankova, S.; Vorcakova, K.; Stolarikova, J. Diethyl 2-(phenylcarbamoyl)phenyl phosphorothioates: synthesis, antimycobacterial activity and cholinesterase inhibition (2014), Molecules, 19, 7152-7168.
[Torres 2012] Torres, J.M.; Lira, A.F.; Silva, D.R.; Guzzo, L.M.; SantAnna, C.M.; Kuemmerle, A.E.; Rumjanek, V.M. Structural insights into cholinesterases inhibition by harmane beta-carbolinium derivatives: A kinetics-molecular modeling approach (2012), Phytochemistry, 81, 24-30.
[Meirer 2016] Meirer, K.; Glatzel, D.; Kretschmer, S.; Wittmann, S.K.; Hartmann, M.; Bloecher, R.; Angioni, C.; Geisslinger, G.; Steinhilber, D.; Hofmann, B.; Fuerst, R.; Proschak, E. Design, synthesis and cellular characterization of a dual inhibitor of 5-lipoxygenase and soluble epoxide hydrolase (2016), Molecules, 22, 45.
[Saxena 2018] Saxena, A.; Belinskaya, T.; Schopfer, L.M.; Lockridge, O. Characterization of butyrylcholinesterase from porcine milk (2018), Arch. Biochem. Biophys., 652, 38-49 .
[Bhakta 2016] Bhakta, H.K.; Park, C.H.; Yokozawa, T.; Min, B.S.; Jung, H.A.; Choi, J.S. Kinetics and molecular docking studies of loganin, morroniside and 7-O-galloyl-D-sedoheptulose derived from Corni fructus as cholinesterase and beta-secretase 1 inhibitors (2016), Arch. Pharm. Res., 39, 794-805 .
[Ali 2018] Ali, M.Y.; Seong, S.H.; Jung, H.A.; Jannat, S.; Choi, J.S. Kinetics and molecular docking of dihydroxanthyletin-type coumarins from Angelica decursiva that inhibit cholinesterase and BACE1 (2018), Arch. Pharm. Res., 41, 753-764 .
[Hagstrom 2017] Hagstrom, D.; Hirokawa, H.; Zhang, L.; Radic, Z.; Taylor, P.; Collins, E.S. Planarian cholinesterase in vitro characterization of an evolutionarily ancient enzyme to study organophosphorus pesticide toxicity and reactivation (2017), Arch. Toxicol., 91, 2837-2847 .
[Hagstrom 2018] Hagstrom, D.; Zhang, S.; Ho, A.; Tsai, E.S.; Radic, Z.; Jahromi, A.; Kaj, K.J.; He, Y.; Taylor, P.; Collins, E.S. Planarian cholinesterase molecular and functional characterization of an evolutionarily ancient enzyme to study organophosphorus pesticide toxicity (2018), Arch. Toxicol., 92, 1161-1176 .
[Alkanaimsh 2019] Alkanaimsh, S.; Corbin, J.; Kailemia, M.; Karuppanan, K.; Rodriguez, R.; Lebrilla, C.; McDonald, K.; Nandi, S. Purification and site-specific N-glycosylation analysis of human recombinant butyrylcholinesterase from Nicotiana benthamiana (2019), Biochem. Eng. J., 142, 58-67 .
[Pope 2015] Pope, C.; Uchea, C.; Flynn, N.; Poindexter, K.; Geng, L.; Brimijoin, W.S.; Hartson, S.; Ranjan, A.; Ramsey, J.D.; Liu, J. In vitro characterization of cationic copolymer-complexed recombinant human butyrylcholinesterase (2015), Biochem. Pharmacol., 98, 531-539 .
[Fogle 2016] Fogle, E.J.; Marlier, J.F.; Stillman, A.; Gao, X.; Rao, Y.; Robins, L.I. An investigation into the butyrylcholinesterase-catalyzed hydrolysis of formylthiocholine using heavy atom kinetic isotope effects (2016), Bioorg. Chem., 65, 57-60 .
[Sultana 2017] Sultana, N.; Sarfraz, M.; Tanoli, S.T.; Akram, M.S.; Sadiq, A.; Rashid, U.; Tariq, M.I. Synthesis, crystal structure determination, biological screening and docking studies of N1-substituted derivatives of 2,3-dihydroquinazolin-4(1H)-one as inhibitors of cholinesterases (2017), Bioorg. Chem., 72, 256-267 .
[Wieckowska 2015] Wieckowska, A.; Wieckowski, K.; Bajda, M.; Brus, B.; Salat, K.; Czerwinska, P.; Gobec, S.; Filipek, B.; Malawska, B. Synthesis of new N-benzylpiperidine derivatives as cholinesterase inhibitors with beta-amyloid anti-aggregation properties and beneficial effects on memory in vivo (2015), Bioorg. Med. Chem., 23, 2445-2457 .
[Liu 2017] Liu, Z.; Fang, L.; Zhang, H.; Gou, S.; Chen, L. Design, synthesis and biological evaluation of multifunctional tacrine-curcumin hybrids as new cholinesterase inhibitors with metal ions-chelating and neuroprotective property (2017), Bioorg. Med. Chem., 25, 2387-2398 .
[Mohammed 2017] Mohammed, A.; Sneathen, J.; Frojen, S.G.; Kuo, L.; Dupureur, C.M. Stereospecific cholinesterase inhibition by O,S-diethylphenylphosphonothioate (2017), Bioorg. Med. Chem., 25, 3053-3058 .
[Nakayama 2017] Nakayama, K.; Schwans, J.P.; Sorin, E.J.; Tran, T.; Gonzalez, J.; Arteaga, E.; McCoy, S.; Alvarado, W. Synthesis, biochemical evaluation, and molecular modeling studies of aryl and arylalkyl di-n-butyl phosphates, effective butyrylcholinesterase inhibitors (2017), Bioorg. Med. Chem., 25, 3171-3181 .
[Corbin 2018] Corbin, J.M.; Kailemia, M.J.; Cadieux, C.L.; Alkanaimsh, S.; Karuppanan, K.; Rodriguez, R.L.; Lebrilla, C.B.; Cerasoli, D.M.; McDonald, K.A.; Nandi, S. Purification, characterization, and N-glycosylation of recombinant butyrylcholinesterase from transgenic rice cell suspension cultures (2018), Biotechnol. Bioeng., 115, 1301-1310 .
[Rodriguez-Fuentes 2016] Rodriguez-Fuentes, G.; Marin-Lopez, V.; Hernandez-Marquez, E. Cholinesterases in Gambusia yucatana biochemical characterization and its relationship with sex and total length (2016), Bull. Environ. Contam. Toxicol., 97, 776-780 .
[Dafferner 2017] Dafferner, A.J.; Lushchekina, S.; Masson, P.; Xiao, G.; Schopfer, L.M.; Lockridge, O. Characterization of butyrylcholinesterase in bovine serum (2017), Chem. Biol. Interact., 266, 17-27 .
[Kim 2018] Kim, K.; Yao, J.; Jin, Z.; Zheng, F.; Zhan, C.G. Kinetic characterization of cholinesterases and a therapeutically valuable cocaine hydrolase for their catalytic activities against heroin and its metabolite 6-monoacetylmorphine (2018), Chem. Biol. Interact., 293, 107-114 .
[Yang 2017] Yang, S.H.; Sun, Q.; Xiong, H.; Liu, S.Y.; Moosavi, B.; Yang, W.C.; Yang, G.F. Discovery of a butyrylcholinesterase-specific probe via a structure-based design strategy (2017), Chem. Commun. (Camb.), 53, 3952-3955 .
[Mennillo 2017] Mennillo, E.; Casu, V.; Tardelli, F.; De Marchi, L.; Freitas, R.; Pretti, C. Suitability of cholinesterase of polychaete Diopatra neapolitana as biomarker of exposure to pesticides In vitro characterization (2017), Comp. Biochem. Physiol. C, 191, 152-159 .
[Begum 2018] Begum, S.; Nizami, S.S.; Mahmood, U.; Masood, S.; Iftikhar, S.; Saied, S. In-vitro evaluation and in-silico studies applied on newly synthesized amide derivatives of N-phthaloylglycine as butyrylcholinesterase (BChE) inhibitors (2018), Comput. Biol. Chem., 74, 212-217 .
[Altaf 2018] Altaf, A.A.; Hamayun, M.; Lal, B.; Tahir, M.N.; Holder, A.A.; Badshah, A.; Crans, D.C. Ferrocene-based anilides synthesis, structural characterization and inhibition of butyrylcholinesterase (2018), Dalton Trans., 47, 11769-11781 .
[Albendin 2017] Albendin, G.; Arellano, J.M.; Manuel-Vez, M.P.; Sarasquete, C.; Arufe, M.I. Characterization and in vitro sensitivity of cholinesterases of gilthead seabream (Sparus aurata) to organophosphate pesticides (2017), Fish Physiol. Biochem., 43, 455-464 .
[Larik 2018] Larik, F.A.; Shah, M.S.; Saeed, A.; Shah, H.S.; Channar, P.A.; Bolte, M.; Iqbal, J. New cholinesterase inhibitors for Alzheimers disease structure activity relationship, kinetics and molecular docking studies of 1-butanoyl-3-arylthiourea derivatives (2018), Int. J. Biol. Macromol., 116, 144-150 .
[Macdonald 2017] Macdonald, I.R.; Maxwell, S.P.; Reid, G.A.; Cash, M.K.; DeBay, D.R.; Darvesh, S. Quantification of butyrylcholinesterase activity as a sensitive and specific biomarker of Alzheimers disease (2017), J. Alzheimers Dis., 58, 491-505 .
[Lockridge 2018] Lockridge, O.; David, E.; Schopfer, L.M.; Masson, P.; Brazzolotto, X.; Nachon, F. Purification of recombinant human butyrylcholinesterase on Hupresin? (2018), J. Chromatogr. B, 1102-1103, 109-115 .
[Lee 2018] Lee, J.Y. Comparison of efficiency of purification (from human plasma) of a nerve agent adduct of butyrylcholinesterase between the affinity gel method and immunomagnetic separation (2018), J. Chromatogr. Sci., 56, 248-253 .
[Ferre 2018] Ferre, D.M.; Lentini, V.R.; Romano, R.R.; Luduena, H.R.; Jotallan, P.J.; Gorla, N.B.M. Reference values for acetyl and butyrylcholinesterases in cattle under actual management conditions, hepatic and renal function by application of chlorpyrifos (2018), J. Environ. Sci. Health B, 53, 191-198 .
[Terali 2018] Terali, K.; Dalmizrak, O.; Hoti, Q.; Ozer, N. Evaluation of the inhibitory effect of abamectin on mammalian butyrylcholinesterase enzyme kinetic and molecular docking studies (2018), J. Environ. Sci. Health B, 8, 1-6 .
[Rozengart 2017] Rozengart, E.; Yagodina, O.; Basova, N.; Saakov, V. Substrate-inhibitor specificity of cholinesterase and monoamine oxydase from optic ganglia of the pacific squid Todarodes pacificus and commander squid Berryteuthis magister (2017), J. Evol. Biochem. Physiol., 53, 111-122 .
[Zorbaz 2018] Zorbaz, T.; Malinak, D.; Marakovic, N.; Macek Hrvat, N.; Zandona, A.; Novotny, M.; Skarka, A.; Andrys, R.; Benkova, M.; Soukup, O.; Katalinic, M.; Kuca, K.; Kovarik, Z.; Musilek, K. Pyridinium oximes with ortho-positioned chlorine moiety exhibit improved physicochemical properties and efficient reactivation of human acetylcholinesterase inhibited by several nerve agents (2018), J. Med. Chem., 61, 10753-10766 .
[Kosak 2018] Kosak, U.; Brus, B.; Knez, D.; Zakelj, S.; Trontelj, J.; Pislar, A.; Sink, R.; Jukic, M.; Zivin, M.; Podkowa, A.; Nachon, F.; Brazzolotto, X.; Stojan, J.; Kos, J.; Coquelle, N.; Salat, K.; Colletier, J.P.; Gobec, S. The magic of crystal structure-based inhibitor optimization development of a butyrylcholinesterase inhibitor with picomolar affinity and in vivo activity (2018), J. Med. Chem., 61, 119-139 .
[Xiao 2017] Xiao, Q.; Zhou, H.; Wei, H.; Du, H.; Tan, W.; Zhan, Y.; Pistolozzi, M. A new method to characterize the kinetics of cholinesterases inhibited by carbamates (2017), J. Pharm. Biomed. Anal., 144, 175-182 .
[Ali 2017] Ali, M.Y.; Seong, S.H.; Reddy, M.R.; Seo, S.Y.; Choi, J.S.; Jung, H.A. Kinetics and molecular docking studies of 6-formyl umbelliferone isolated from Angelica decursiva as an inhibitor of cholinesterase and BACE1 (2017), Molecules, 22, 1604-1616 .
[Elsebai 2018] Elsebai, M.; Ghabbour, H.; Marzouk, A.; Salmas, R.; Orhan, I.; Senol, F. Amberboin and lipidiol X-ray crystalographic data, absolute configuration and inhibition of cholinesterase (2018), Phytochem. Lett., 27, 44-48 .
[Petrov 2018] Petrov, K.A.; Kharlamova, A.D.; Lenina, O.A.; Nurtdinov, A.R.; Sitdykova, M.E.; Ilyin, V.I.; Zueva, I.V.; Nikolsky, E.E. Specific inhibition of acetylcholinesterase as an approach to decrease muscarinic side effects during myasthenia gravis treatment (2018), Sci. Rep., 8, 304 .